GntR family transcriptional regulator, L-lactate dehydrogenase operon regulator
KEGG ortholog K14348
Symbol: lldR

Functional classification:
* KEGG Orthology (KO) > Brite Hierarchies > Protein families: genetic information processing > Transcription factors
* Transcription factors > Prokaryotic type > Helix-turn-helix > GntR family

Genes in model organisms:
* Escherichia coli K-12 MG1655: lldR

Cross-references:
* COG: COG2186

References:
* Aguilera L et al. Dual role of LldR in regulation of the lldPRD operon, involved in L-lactate metabolism in Escherichia coli. J Bacteriol 190:2997-3005 (2008) doi:10.1128/JB.02013-07
